Insight of Autophagy in Spontaneous Miscarriage
Insight of Autophagy in Spontaneous Miscarriage. Xue-Yun Qin, et al. Int J Biol Sci. 2022;18(3):1150-1170. PMC8771834, F3

Roles of autophagy in trophoblastic differentiation, placental vascular remodeling and angiogenesis. A) Trophectoderm of blastocysts will further develop into placentae. In this process, trophoblasts go through differentiation into VTs and EVTs, which response for villus formation and vascular remodeling/angiogenesis, respectively. Additionally, decidual macrophages and NK cells can also facilitate placental vascular remodeling. B) The detailed mechanisms how autophagy regulates trophoblastic differentiation, placental vascular remodeling and angiogenesis are focused both in stress and pathological conditions (PE and RSM). In PE pathogenesis, TFEB is inhibited and thus upregulates Beclin-1 and Atg9b as well as promotes the exosomes containing L-SMPD1 releasing from STBs. By which way, vascular remodeling is impaired. Shh pathway, downstream of Akt, is suppressed in RSM. Moreover, it presents with activated autophagy and reduced VEGFA. Importantly, the CXCL12-VEGFA-CXCR4 axis is involved in angiogenesis, during which VEGFA relates to autophagy via the regulation by HIF-1α. Abbreviations: CTBs: cytotrophoblasts; CXCL12: C-X-C motif chemokine ligand 12; CXCR4: C-X-C motif chemokine receptor 4; EVTs: extra-villus trophoblasts; Gal-4: Galectin-4; HIF-1α: hypoxia-inducible factor-1α; ko Atg7: knockout Atg7; L-SMPD1: lysosomal sphingomyelin phosphodiesterase; NK cell: decidual natural killer cell; PE: preeclampsia; PGF: placental growth factor; PLAC8: Placenta-specific protein 8; ROS: reactive oxygen species; RSM: recurrent spontaneous miscarriage; Shh: Sonic Hedgehog signaling; STBs: syncytiotrophoblasts; TFEB: transcription factor EB; VEGF: vascular endothelial growth factor; VEGFA: vascular endothelial growth factor A.

Automatic matches of the figure's words to Homo sapiens gene names (unchecked): CTBS, TFEB, ATG9B, ATG7, PGF, SHH, VEGFA, CXCL12
Automatic matches of the figure's words to Mus musculus gene names (unchecked): Ctbs, stb, Tfeb, Atg9b, Atg7, Pgf, Shh, Vegfa, Hif1a, Cxcl12
